RNF128 (ring finger protein 128)
Homo sapiens, UbiBrowser, known E3 ligase substrates

E3 family: RING

Substrates (10):
- ARPC5 (actin related protein 2/3 complex subunit 5): PMID 22199232
- TP53 (tumor protein p53): RNF128 is an E3 ubiquitin ligase that targets p53 for degradation; PMID 31715145
- CORO1A (coronin 1A): PMID 22199232
- CD40LG (CD40 ligand): PMID 22199232
- CD83 (CD83 molecule): The transmembrane E3 ligase GRAIL ubiquitinates and degrades CD83 on CD4 T cells; PMID 19542455
- ARHGDIB (Rho GDP dissociation inhibitor beta): GRAIL was subsequently demonstrated to bind and ubiquitinate RhoGDI, although GRAIL-mediated ubiquitination of RhoGDI did not result in proteosomal degradation.; PMID 17114425
- ARHGDIA (Rho GDP dissociation inhibitor alpha): GRAIL was subsequently demonstrated to bind and ubiquitinate RhoGDI, although GRAIL-mediated ubiquitination of RhoGDI did not result in proteosomal degradation.; PMID 17114425
- CD151 (CD151 molecule (Raph blood group)): CD151_HUMAN: Ubiquitinated by RNF128 on lysine residues present in the tetraspanin amino terminus via 'Lys-48'-linked ubiquitin; PMID 18713730
- CD44 (CD44 molecule (IN blood group)): Downregulation of RNF128 activates Wnt/beta-catenin signaling to induce cellular EMT and stemness via CD44 and CTTN ubiquitination in melanoma; PMID 30832692
- TBK1 (TANK binding kinase 1): E3 ubiquitin ligase RNF128 promotes innate antiviral immunity through K63-linked ubiquitination of TBK1; PMID 27776110
